CMP-3-deoxy-D-manno-octulosonate biosynthesis in Rhodopseudomonas palustris (strain BisB18)

Class: Nucleotide-sugar biosynthesis

Sub-pathway: CMP-3-deoxy-D-manno-octulosonate from 3-deoxy-D-manno-octulosonate and CTP
Step 1 of 1: 3-deoxy-manno-octulosonate cytidylyltransferase, gene kdsB (RPC_3731), UniProt Q210C0, EC 2.7.7.38
  3-deoxy-alpha-D-manno-oct-2-ulosonate + CTP = CMP-3-deoxy-beta-D-manno-octulosonate + diphosphate [RHEA:23448]
  Location: Cytoplasm
  Function: Activates KDO (a required 8-carbon sugar) for incorporation into bacterial lipopolysaccharide in Gram-negative bacteria.
  Evidence for the pathway: by sequence model
